# LZTR1
Organism: Homo sapiens
Modification: ubiquitination
Protein name: Leucine-zipper-like transcriptional regulator 1

Substrates and sites (the sources may list a subunit or partner of the modifying enzyme):
- KRAS: Lys170 [SIGNOR; PMID 30442762]